Pathway figure: Viral and cellular oncoproteins inhibit the cGAS/STING pathway
Paper: Viral and cellular oncogenes promote immune evasion. Jessica J. Roetman, et al. Oncogene. ;41(7):921-929. PMC8851748, F1
Candidate Homo sapiens genes, from OCR of the figure and alias matching: CGAS, TBK1, IRF3

Caption: A) HPV E6 binds to STING to inhibit TBK1 and IRF3 binding, and B) HPV E7 binds to IRF3 to prevent phosphorylation. C) HBV polymerase prevents K63 ubiquitination of STING to block STING activation. D) In non-viral cancers such as CRC and melanoma, the promoters of both cGAS and STING are methylated to prevent expression of these proteins. E) HER2 associates with STING and recruits AKT to phosphorylate TBK1, which prevents the kinase from binding to STING and facilitating downstream signaling. Viral proteins are depicted in gold, and cellular proteins in green.
